BET5 (SGD:S000004542)
Organism: Saccharomyces cerevisiae S288C
Type: Gene Ontology causal activity model

Annotated activities:
- BET5 acts in endoplasmic reticulum to Golgi vesicle-mediated transport [mutant phenotype: PMID 11239471]
Other statements:
- BET5 (contributes to guanyl-nucleotide exchange factor activity) [genetic interaction: PMID 9611195]
- BET5 (part of TRAPPI protein complex) [direct assay: PMID 11239471]
- BET5 (part of TRAPPII protein complex) [direct assay: PMID 11239471]
- BET5 (part of TRAPPIII protein complex) [direct assay: PMID 20375281]